Conversion of F6P of CBBC to metabolites associated with starch synthesis: Metabolite profiling following exposure of C6 and sta6 cells (black and red bars of bar graphs, respectively) to light for 60 s
Alternative outlets for sustaining photosynthetic electron transport during dark-to-light transitions. Shai Saroussi, et al. Proc Natl Acad Sci U S A. 2019 Jun 4;116(23):11518-11527. PMC6561286, Fig. 6

Conversion of F6P of CBBC to metabolites associated with starch synthesis: Metabolite profiling following exposure of C6 and sta6 cells (black and red bars of bar graphs, respectively) to light for 60 s. The pathway for starch biosynthesis is highlighted by green arrows and the CBBC is given as a cycle (CBBC enzymes in blue). Quantified metabolites are shown in black. The numbers next to each metabolite represent the concentration of the metabolite (nanograms per 107 cells) following a 60-s exposure to light. Each bar graph represents four to six biological replicates ± SE. Metabolites: F6P; G6P; G1P; X5P; R5P; RuBP; 3PGA, 3-phosphglyceraldehyde; FBP, fructose 1,6- bisphosphate. Enzymes: PGI, phosphoglucoisomerase; PGM, phosphoglucomutase; Trans., transaldolase; RPE, ribulose phosphate 3-epimerase.

Text mining of the figure suggests these Homo sapiens genes: VCAN, FBP1, C6, PLK3, RPE
